Inpp4a (MGI:MGI:1931123)
GO-CAM causal activity model. Organism: Mus musculus.

Annotated activities:
- Inpp4a acts causally upstream of or within polyphosphate catabolic process [PMID 11087841]
- Inpp4a has phosphatidylinositol-3,4-bisphosphate 4-phosphatase activity [PMID 11087841]